Shown in  and  is a proposed mechanism for the photooxidation and cleavage of the alkene group covalently bonded to the porous glass surface
Photosensitizer Drug Delivery via an Optical Fiber. Matibur Zamadar, et al. J Am Chem Soc. ;133(20):7882-7891. PMC3329778, SF5

Shown in and is a proposed mechanism for the photooxidation and cleavage of the alkene group covalently bonded to the porous glass surface. The mechanism involves 3 steps: (i) visible light and O2 gas emerge from the opposite face of the attached sensitizer molecules for a triplet-triplet energy transfer reaction producing 1O2. (ii) Of the 3O2 molecules coming through the tip, 1O2 is located near the surface in a free or adsorbed state, which reacts with the alkene group with inefficient diffusion to the surrounding solution. There is a loss in mobility of 1O2 into the solution phase. Namely, the concentration of 1O2 drops off rapidly in the solution phase with increasing distance away from the probe tip due to 1O2 uptake at the alkene sites and the intrinsic short diffusion distance of 1O2. (iii) Silanol or silanoxy anion nucleophilic attack on a C atom of the dioxetane group is proposed to take place where the heterogeneous catalyst causes a gain in the initial yield of 3 from 1 by a mechanism other than higher loading of the sensitizer silane. Shown in Scheme 6 are two different pathways that can be visualized for the dioxetane cleavage reaction. The first involves an adsorption of 3 and the lack of photorelease due to the resistance to 3 dissolution as revealed by the toluene-d8 and D2O media at the cap/outer-phase boundary. The second pathway involves the release of 3, which effectively increases the diffusion distance of singlet oxygen. In this case, the amount of 3 released into petrolatum would probably relate to local drug delivery via permeabilization, which is an important finding to distinguish a new application in PDT. Overall, we ascertained single digit to tens of nmol of sensitizer released, which appears to surpass the objective of 0.25 nmol sensitizer/mL needed for PDT, although the quantities needed can depend on the type of tumor targeted.

Candidate Homo sapiens genes, from OCR of the figure and alias matching: MORF4, PTPN5, FANCE, ELOVL6, SEMA6A
